FapB (fapB, PA1955)

Organism: Pseudomonas aeruginosa PAO1
Location: Unknown
General function: single-species biofilm formation, amyloid fibril formation